Curated chemical-gene interactions, Comparative Toxicogenomics Database
Organism: organism not stated

Interactions in context:
- the compound analog binds to and affects the activity of NR3C1 protein (PMID 17553679)

Compound: 10-methoxy-5-(2-propenyl)-2,5-dihydro-2,2,4-trimethyl-1H-(1)benzopyrano(3,4-f)quinoline (MeSH C476829)
